# ND2, MTND2 (Homo sapiens)

Lipid-related gene in the LIPID MAPS Proteome Database (LMP001415). Gene ID 4536. UniProt Q7GXY9.

Synonyms: MTND2
Map Location: -
EC Number: 1.6.5.3 ;
Catalytic Activity: NADH + ubiquinone + 5 H(+)(In) = NAD(+) + ubiquinol + 4 H(+)(Out). {ECO:0000256 RuleBase:RU003403, ECO:0000256 SAAS:SAAS00093735}.
Function: Core subunit of the mitochondrial membrane respiratory chain NADH dehydrogenase (Complex I) that is believed to belong to the minimal assembly required for catalysis. Complex I functions in the transfer of electrons from NADH to the respiratory chain. The immediate electron acceptor for the enzyme is believed to be ubiquinone
Similarity: Belongs to the complex I subunit 2 family
Subcellular Location: Mitochondrion inner membrane ; Multi-pass membrane protein {ECO:0000256 RuleBase:RU003403, ECO:0000256 SAAS:SAAS00093751}.
KEGG pathways: Parkinson's disease
GO function: NADH dehydrogenase (ubiquinone) activity (IEA)
GO process: mitochondrial electron transport, NADH to ubiquinone (IEA); reactive oxygen species metabolic process (IEA)
GO component: integral component of membrane (IEA); mitochondrial inner membrane (IEA); respiratory chain (IEA)
Domains: NADH dehydrogenase subunit 2, C-terminal; NADH:quinone oxidoreductase/Mrp antiporter, membrane subunit; NADH:ubiquinone oxidoreductase, chain 2